# Danielone
KEGG compound C10674

Properties
Formula: C10H12O5
Exact mass: 212.0685
Mol weight: 212.20

Cross-references
CAS: 90426-22-5
PubChem: 12857
KNApSAcK: C00002692
NIKKAJI: J356.229H
